Organism: Lactococcus lactis subsp. lactis (strain IL1403) (Streptococcus lactis)

Regulator: Arginine repressor, gene argR (LL2039), UniProt Q9CE11
  Location: Cytoplasm
  Function: Regulates arginine biosynthesis genes.

Sub-pathway: L-ornithine and N-acetyl-L-glutamate from L-glutamate and N(2)-acetyl-L-ornithine (cyclic)
Step 1 of 1: Arginine biosynthesis bifunctional protein ArgJ, gene argJ (LL0798), UniProt Q9CHD4, EC 2.3.1.35, 2.3.1.1
  N(2)-acetyl-L-ornithine + L-glutamate = N-acetyl-L-glutamate + L-ornithine [RHEA:15349]
  L-glutamate + acetyl-CoA = N-acetyl-L-glutamate + CoA + H(+) [RHEA:24292]
  Location: Cytoplasm
  Evidence for the pathway: by sequence model

Sub-pathway: N(2)-acetyl-L-ornithine from L-glutamate
Step 1 of 4: Arginine biosynthesis bifunctional protein ArgJ, gene argJ (LL0798), UniProt Q9CHD4, EC 2.3.1.35, 2.3.1.1
  N(2)-acetyl-L-ornithine + L-glutamate = N-acetyl-L-glutamate + L-ornithine [RHEA:15349]
  L-glutamate + acetyl-CoA = N-acetyl-L-glutamate + CoA + H(+) [RHEA:24292]
  Location: Cytoplasm
  Evidence for the pathway: by sequence model
Step 2 of 4: Acetylglutamate kinase, gene argB (LL0800), UniProt Q9CHD2, EC 2.7.2.8
  N-acetyl-L-glutamate + ATP = N-acetyl-L-glutamyl 5-phosphate + ADP [RHEA:14629]
  Location: Cytoplasm
  Function: Catalyzes the ATP-dependent phosphorylation of N-acetyl-L-glutamate.
  Evidence for the pathway: by sequence model
Step 3 of 4: N-acetyl-gamma-glutamyl-phosphate reductase, gene argC (LL0797), UniProt Q9CHD5, EC 1.2.1.38
  N-acetyl-L-glutamate 5-semialdehyde + phosphate + NADP(+) = N-acetyl-L-glutamyl 5-phosphate + NADPH + H(+) [RHEA:21588]
  Location: Cytoplasm
  Evidence for the pathway: by sequence model
Step 4 of 4: Acetylornithine aminotransferase, gene argD (LL0799), UniProt Q9CHD3, EC 2.6.1.11
  N(2)-acetyl-L-ornithine + 2-oxoglutarate = N-acetyl-L-glutamate 5-semialdehyde + L-glutamate [RHEA:18049]
  Cofactors: pyridoxal 5'-phosphate
  Location: Cytoplasm
  Evidence for the pathway: by sequence model

Sub-pathway: carbamoyl phosphate from bicarbonate
Step 1 of 1: Carbamoyl phosphate synthase small chain, gene carA (LL1601), UniProt Q9CF80, EC 6.3.5.5
  hydrogencarbonate + L-glutamine + 2 ATP + H2O = carbamoyl phosphate + L-glutamate + 2 ADP + phosphate + 2 H(+) [RHEA:18633]
  L-glutamine + H2O = L-glutamate + NH4(+) [RHEA:15889]
  Evidence for the pathway: by sequence model
Step 1 of 1: Carbamoyl phosphate synthase large chain, gene carB (LL1363), UniProt Q9CFV2, EC 6.3.4.16, 6.3.5.5
  hydrogencarbonate + L-glutamine + 2 ATP + H2O = carbamoyl phosphate + L-glutamate + 2 ADP + phosphate + 2 H(+) [RHEA:18633]
  hydrogencarbonate + NH4(+) + 2 ATP = carbamoyl phosphate + 2 ADP + phosphate + 2 H(+) [RHEA:18029]
  Cofactors: Mg(2+), Mn(2+)
  Function: Large subunit of the glutamine-dependent carbamoyl phosphate synthetase (CPSase). CPSase catalyzes the formation of carbamoyl phosphate from the ammonia moiety of glutamine, carbonate, and phosphate donated by ATP, constituting the first step of 2 biosynthetic pathways, one leading to arginine and/or urea and the other to pyrimidine nucleotides. The large subunit (synthetase) binds the substrates ammonia (free or transferred from glutamine from the small subunit), hydrogencarbonate and ATP and carries out an ATP-coupled ligase reaction, activating hydrogencarbonate by forming carboxy phosphate which reacts with ammonia to form carbamoyl phosphate.
  Evidence for the pathway: by sequence model

Sub-pathway: L-arginine from L-ornithine and carbamoyl phosphate
Step 1 of 3: Ornithine carbamoyltransferase, gene argF (LL0801), UniProt Q9CHD1, EC 2.1.3.3
  carbamoyl phosphate + L-ornithine = L-citrulline + phosphate + H(+) [RHEA:19513]
  Location: Cytoplasm
  Function: Reversibly catalyzes the transfer of the carbamoyl group from carbamoyl phosphate (CP) to the N(epsilon) atom of ornithine (ORN) to produce L-citrulline.
Step 2 of 3: Argininosuccinate synthase, gene argG (LL0124), UniProt P57799, EC 6.3.4.5
  L-citrulline + L-aspartate + ATP = 2-(N(omega)-L-arginino)succinate + AMP + diphosphate + H(+) [RHEA:10932]
  Location: Cytoplasm
  Evidence for the pathway: by sequence model
Step 3 of 3: Argininosuccinate lyase, gene argH (LL0125), UniProt Q9CJ76, EC 4.3.2.1
  2-(N(omega)-L-arginino)succinate = fumarate + L-arginine [RHEA:24020]
  Location: Cytoplasm
  Evidence for the pathway: by sequence model

Pathway: L-arginine biosynthesis (amino-acid biosynthesis) in Lactococcus lactis subsp. lactis (strain IL1403) (Streptococcus lactis).
